MNXR201071: reaction in the MetaNetX namespace

Reaction: Na(+) (MNXM27) [side 1] + L-cystine (MNXM927) [side 1] = Na(+) (MNXM27) [side 2] + L-cystine (MNXM927) [side 2]
Mass and charge balanced. Transport between compartments.
Compounds:
- Na(+) (MNXM27; chebi:29101), Na, charge 1, SMILES [Na+]
- L-cystine (MNXM927; chebi:35491), C6H12N2O4S2, charge 0, SMILES [NH3+][C@@H](CSSC[C@H]([NH3+])C(=O)[O-])C(=O)[O-]

The same reaction in each source database:
- Rhea 68256: L-cystine(in) + Na(+)(in) = L-cystine(out) + Na(+)(out)
